Nefopam (INN)
KEGG drug D08258

## Properties
Formula: C17H19NO
Exact mass: 253.1467
Mol weight: 253.34

## Efficacy
Analgesic

## Classification
Anatomical Therapeutic Chemical (ATC) classification > N NERVOUS SYSTEM > N02 ANALGESICS > N02B OTHER ANALGESICS AND ANTIPYRETICS > N02BG Other analgesics and antipyretics > N02BG06 Nefopam

## Comment
ATC code: N02BG06
Chemical structure group: DG00830

## Cross-references
CAS: 13669-70-0
PubChem: 96024946
ChEBI: 88316
LigandBox: D08258
J-GLOBAL: J8.442E
